a 1,2-diacyl-sn-glycero-3-phosphate (cpd40031) in ModelSEED biochemistry

formula C5H5O8PR2, charge -2; SMILES *C(=O)OC[C@H](COP(=O)([O-])[O-])OC(*)=O

Synonyms: (2R)-2,3-bis(acyloxy)propyl phosphate

ChEBI 58608

Formed in:
- ATP + a 1,2-diacyl-sn-glycerol <=> ADP + H+ + a 1,2-diacyl-sn-glycero-3-phosphate (rxn48608)
- H2O + D-Glucosaminylphosphatidylinositol <=> 2 H+ + 6-(alpha-D-Glucosaminyl)-1D-myo-inositol + a 1,2-diacyl-sn-glycero-3-phosphate (rxn48647)
- 2-Acyl-sn-glycerol 3-phosphate + an acyl-CoA <=> CoA + a 1,2-diacyl-sn-glycero-3-phosphate (rxn48892)
- H2O + a 1,2-diacyl-sn-glycero-3-phosphocholine <=> H+ + Choline + a 1,2-diacyl-sn-glycero-3-phosphate (rxn48908)
- H2O + a CDP-1,2-diacyl-sn-glycerol <=> CMP + 2 H+ + a 1,2-diacyl-sn-glycero-3-phosphate (rxn48967)
- 1-Acyl-sn-glycerol 3-phosphate + an acyl-CoA <=> CoA + a 1,2-diacyl-sn-glycero-3-phosphate (rxn49296)
- CTP + a 1,2-diacyl-sn-glycerol <=> H+ + CDP + a 1,2-diacyl-sn-glycero-3-phosphate (rxn49725)
- H2O + DIACYLGLYCEROL-PYROPHOSPHATE <=> Phosphate + 2 H+ + a 1,2-diacyl-sn-glycero-3-phosphate (rxn49794)
- H2O + N-acyl-1,2-diacyl-sn-glycero-3-phosphoethanolamine <=> H+ + N-(Long-chain-acyl)ethanolamine + a 1,2-diacyl-sn-glycero-3-phosphate (rxn50146)
- a 1,2-diacyl-sn-glycero-3-phosphate [inside] <=> a 1,2-diacyl-sn-glycero-3-phosphate [outside] (rxn50508)
- 1-Acyl-sn-glycerol 3-phosphate + Long-Chain-Acyl-ACPs <=> ACP + a 1,2-diacyl-sn-glycero-3-phosphate (rxn51524)
- H2O + a cardiolipin <=> H+ + Phosphatidylglycerol + a 1,2-diacyl-sn-glycero-3-phosphate (rxn51986)
- H2O + N-hexadecanoyl-1,2-diacyl-sn-glycero-3-phosphoethanolamine <=> H+ + Palmidrol + a 1,2-diacyl-sn-glycero-3-phosphate (rxn54117)
- H2O + N-(5Z,8Z,11Z,14Z-eicosatetraenoyl)-1,2-diacyl-sn-glycero-3-phosphoethanolamine <=> H+ + Anandamide + a 1,2-diacyl-sn-glycero-3-phosphate (rxn54118)
- 1-Acyl-sn-glycerol 3-phosphate + Phosphatidylglycerol <=> a 1,2-diacyl-sn-glycero-3-phosphate + 1-acyl-sn-glycero-3-phospho-(1'-sn-glycerol) (rxn56386)
Consumed in:
- CTP + H+ + a 1,2-diacyl-sn-glycero-3-phosphate <=> PPi + a CDP-1,2-diacyl-sn-glycerol (rxn49044)
- H2O + a 1,2-diacyl-sn-glycero-3-phosphate <=> Phosphate + a 1,2-diacyl-sn-glycerol (rxn49793)
- H2O + a 1,2-diacyl-sn-glycero-3-phosphate <=> Carboxylic acid + H+ + 1-Acyl-sn-glycerol 3-phosphate (rxn51912)
- H2O + a 1,2-diacyl-sn-glycero-3-phosphate <=> Carboxylic acid + 2-Acyl-sn-glycerol 3-phosphate (rxn51952)
- H+ + a 1,2-diacyl-sn-glycero-3-phosphate + N-retinylidene-N-retinylethanolamine <=> H2O + N-retinylidene-N-retinylphosphatidylethanolamine (rxn53098)
- a 1-acyl-sn-glycero-3-phosphocholine + a 1,2-diacyl-sn-glycero-3-phosphate <=> 1-Acyl-sn-glycerol 3-phosphate + a 1,2-diacyl-sn-glycero-3-phosphocholine (rxn56372)